Organism: Homo sapiens
Source: CORUM
Cell line: epithelium
Purification: fluorescent resonance energy transfer
Reference: PMID 14976260

Subunits (2):
- TRPM6 (transient receptor potential cation channel subfamily M member 6): Transient receptor potential cation channel subfamily M member 6
- TRPM7 (transient receptor potential cation channel subfamily M member 7): Transient receptor potential cation channel subfamily M member 7

Complex: Channel complex TRPM6-TRPM7
Functions: monoatomic ion channel activity; plasma membrane; monoatomic cation transport; monoatomic cation transmembrane transporter activity
